MNXR110655: naphthalene,NADH:oxygen oxidoreductase (1,2-hydroxylating)

Reaction: NADH + H(+) + (2-naphthyl)methanol + O2 = cis-1,2-Dihydroxy-1,2-dihydro-7-hydroxymethylnaphthalene + NAD(+)
Mass and charge balanced.
Compounds:
- NADH (MNXM10; chebi:57945), C21H27N7O14P2, charge -2, SMILES NC(=O)C1=CN([C@@H]2O[C@H](COP(=O)([O-])OP(=O)([O-])OC[C@H]3O[C@@H](N4C=NC5=C4N=CN=C5N)[C@H](O)[C@@H]3O)[C@@H](O)[C@H]2O)C=CC1
- H(+) (MNXM1; mnx:PROTON), H, charge 1, SMILES [H+]
- (2-naphthyl)methanol (MNXM4910; chebi:27615), C11H10O, charge 0, SMILES OCC1=CC2=CC=CC=C2C=C1
- O2 (MNXM735438; chebi:15379), O2, charge 0, SMILES O=O
- cis-1,2-Dihydroxy-1,2-dihydro-7-hydroxymethylnaphthalene (MNXM7178; keggC:C14104), C11H12O3, charge 0, SMILES OCC1=CC2=C(C=C1)C=C[C@H](O)[C@@H]2O
- NAD(+) (MNXM8; chebi:57540), C21H26N7O14P2, charge -1, SMILES NC(=O)C1=CC=C[N+]([C@@H]2O[C@H](COP(=O)([O-])OP(=O)([O-])OC[C@H]3O[C@@H](N4C=NC5=C4N=CN=C5N)[C@H](O)[C@@H]3O)[C@@H](O)[C@H]2O)=C1
EC numbers: 1.14.12.12 (naphthalene 1,2-dioxygenase)

The same reaction in each source database:
- KEGG R06930 (naphthalene,NADH:oxygen oxidoreductase (1,2-hydroxylating)): (2-Naphthyl)methanol + Oxygen + NADH + H+ <=> cis-1,2-Dihydroxy-1,2-dihydro-7-hydroxymethylnaphthalene + NAD+
- ModelSEED rxn04739 (naphthalene,NADH:oxygen oxidoreductase (1,2-hydroxylating); R06930): NADH + O2 + H+ + (2-Naphthyl)methanol = NAD + cis-1,2-Dihydroxy-1,2-dihydro-7-hydroxymethylnaphthalene
